Regulation of Neurogenesis by DISC1
DISC1 Partners with GSK3β in Neurogenesis. Guo-li Ming, et al. Cell. 2009 Mar 20;136(6):990-992. PMC6188698, F1

The model shows how DISC1 may regulate different steps in neurogenesis in embryonic and adult mouse brain. DISC1 inhibits GSK3β through its N-terminal domain, which results in stabilization of β-catenin and activation of downstream transcription factors. These factors promote proliferation of neural progenitor cells, preventing their premature exit from the cell cycle and neuronal differentiation. A candidate pathway working upstream of GSK3β is the Wnt signaling pathway, which regulates autophosphorylation of GSK3β at tyrosine 216 (Y216). GSK3β activity is also regulated by phosphorylation at serine residue 9 (Ser9) by the receptor tyrosine kinase (RTK)-PI3K-AKT pathway. Antipsychotic drugs, the mood stabilizer lithium, and drugs inducing psychosis alter GSK3β activity indirectly by different mechanisms. DISC1 also interacts with other proteins, including NDEL1, Lis-1, PDE4B, FEZ1, and kinesin. (PI3K, phosphoinositide-3 kinase; GSK3β, glycogen synthase kinase 3β; NDEL1, NudElike 1; Lis-1, Lissencephaly-1; PDE4B, phosphodiesterase 4B; FEZ-1, fasciculation and elongation protein zeta 1.)

Possible Homo sapiens genes, matched automatically to the figure's text: NDEL1, GSK3B, DISC1, PDE4B, FEZ1, CTNNB1, AXIN2
